Dibenzo-p-dioxin: biotransformation pathway (enviPath, EAWAG-BBD)

Dibenzo-p-dioxin and its chlorinated relatives are chemically stable and accumulate in milk and throughout the food chain, creating significant health concern. A chlorinated relative of Dibenzo-p-dioxin, 2,3,7,8-tetrachloro-dibenzo-p-dioxin, was involved in a 1976 explosion in Seveso, Italy, creating widespread major health problems. Dibenzo-p-dioxins are generated as by-products in the manufacturing of herbicides, insecticides, fungicides, paper pulp bleaching, and in incineration. Sphingomonas sp. RW1 degrades dibenzo-p-dioxin through cleavage of the product of angular dioxygenation to catechol and 2-hydroxymuconate ([http://www.ncbi.nlm.nih.gov/pubmed/1575472|Wittich et al., 1992]). A similar pathway is known for diphenyl ether.